MNXR174389: isomaltodextranase

Reaction: isomaltose (MNXM1107787) = DEXTRAN (MNXM733429) + H2O (WATER)
Not balanced or not checked.
Compounds:
- isomaltose (MNXM1107787; chebi:28189), C12H22O11, charge 0, SMILES OC[C@H]1O[C@H](OC[C@H]2OC(O)[C@H](O)[C@@H](O)[C@@H]2O)[C@H](O)[C@@H](O)[C@@H]1O
- DEXTRAN (MNXM733429; seedM:cpd26850), C54H90O46*2, charge 0, SMILES [*]OC[C@H]1O[C@H](OC[C@H]2OC(OC[C@H]3O[C@H](OC[C@H]4O[C@H](OC[C@H]5O[C@H](OC[C@H]6O[C@H](O[*])[C@H](O)[C@@H](O)[C@@H]6O)[C@H](O)[C@@H](O[C@H]6O[C@H](CO[C@H]7O[C@H](CO)[C@@H](O)[C@H](O)[C@H]7O)[C@@H](O)[C@H](O)[C@H]6O)[C@@H]5O)[C@H](O)[C@@H](O)[C@@H]4O)[C@H](O)[C@@H](O)[C@@H]3O[C@H]3O[C@H](CO)[C@@H](O)[C@H](O)[C@H]3O)[C@H](O)[C@@H](O)[C@@H]2O)[C@H](O)[C@@H](O)[C@@H]1O
- H2O (WATER; mnx:WATER), H2O, charge 0, SMILES [H]O[H]
EC numbers: 3.2.1.94 (glucan 1,6-alpha-isomaltosidase)

The same reaction in each source database:
- ModelSEED rxn18006 (isomaltodextranase; 1,6-alpha-D-glucan isomaltohydrolase; 3.2.1.94-RXN.c; 6-alpha-D-glucan isomaltohydrolase; G2-dextranase; exo-isomaltohydrolase; glucan 1,6-alpha-isomaltosidase; isomalto-dextranase): H2O + DEXTRAN = Brachiose
